Pathway figure: Glucose Metabolism, Neural Cell Senescence and Alzheimer’s Disease
Paper: Glucose Metabolism, Neural Cell Senescence and Alzheimer’s Disease. Qianqian Wang, et al. Int J Mol Sci. 2022 Apr;23(8):4351. PMC9030802, F2
Candidate Mus musculus genes, from OCR of the figure and alias matching: Pfkfb3, Hk, Pkm, mct1

Caption: Glucose metabolism and the astrocyte-neuron lactate shuttle (ANLS) hypothesis. (A): The metabolic pathway of glucose in neural cells. (B): The ANLS hypothesis. Glucose enters astrocytes via GLUT1, which transports to neurons via GLUT3. Astrocytes usually perform aerobic glycolysis to convert glucose to lactate, which is exported outside the cell via monocarboxylate transporter protein 1 or 4 (MCT1/4) and transported to neurons via MCT2. Lactate is then converted to pyruvate in neurons, which is used to promote OXPHOS in the mitochondria. Glu, glucose; GLUT, glucose transporter; G6P, glucose-6-phosphate; F6P, fructose-6-phosphate; Fru1,6P, fructose 1,6-bisphosphate; HK, hexokinase; PFKFB3, phosphofructokinase-2/fructose-2,6-bisphosphatase 3; F-2,6-P, fructose-2,6-diphosphate; PFK1, fructose-phosphate kinase-1; PPP, pentose phosphorylation; TCA, tricarboxylic acid cycle; NADPH, nicotinamide adenine dinucleotide phosphate; PKM1, pyruvate kinase 1; PKM2, pyruvate kinase 2; PDK4, pyruvate dehydrogenase 4; PDH, pyruvate dehydrogenase; Pyr, pyruvate; Lac, lactate; MCT, monocarboxylate transporter; ETC, electron transport chain.
